# Melengestrol acetate (USP)
KEGG drug D04900

Properties
  Formula: C25H32O4
  Exact mass: 396.2301
  Mol weight: 396.52

Efficacy
  Growth stimulant (veterinary)

Comment
  Progestin
  Same as: C14642

Cross-references
  CAS: 2919-66-6
  PubChem: 47206663
  ChEBI: 34831
  LigandBox: D04900
  J-GLOBAL: J7.935I
